MNXR201383: reaction in the MetaNetX namespace

Reaction: o-quinone methide + methanol = hydroxyclavatol methyl ether
Mass and charge balanced.
Compounds:
- o-quinone methide (MNXM1376294; chebi:188927), C10H10O3, charge 0, SMILES C=C1C(=O)C(C)=CC(C(C)=O)=C1O
- methanol (MNXM729799; chebi:17790), CH4O, charge 0, SMILES [H]OC([H])([H])[H]
- hydroxyclavatol methyl ether (MNXM1376295; chebi:188928), C11H14O4, charge 0, SMILES COCC1=C(O)C(C(C)=O)=CC(C)=C1O

The same reaction in each source database:
- Rhea 70087: o-quinone methide + methanol = hydroxyclavatol methyl ether
